Alg13 (MGI:MGI:1914824)
GO-CAM causal activity model. Organism: Mus musculus.

Annotated activities:
- Alg13 acts causally upstream of or within negative regulation of TORC1 signaling (occurs in hippocampus; input PR:000050320; output PR:000050321) [mutant phenotype: PMID 30872163]
- Alg13 acts causally upstream of or within negative regulation of TORC1 signaling (occurs in cerebral cortex; input PR:000050320; output PR:000050321) [mutant phenotype: PMID 30872163]
- Alg13 acts causally upstream of or within regulation of synaptic plasticity (occurs in hippocampus stratum oriens) [mutant phenotype: PMID 30872163]
Other statements:
- Alg13 (located in cytoplasm (part of neuron; part of hippocampus)) [direct assay: PMID 30872163]